Organism: Francisella tularensis subsp. novicida (strain ATCC 15482 / CCUG 33449 / U112)

Sub-pathway: chorismate from D-erythrose 4-phosphate and phosphoenolpyruvate
Step 2 of 7: 3-dehydroquinate synthase, gene aroB (FTN_1135), UniProt A0Q706, EC 4.2.3.4
  7-phospho-2-dehydro-3-deoxy-D-arabino-heptonate = 3-dehydroquinate + phosphate [RHEA:21968]
  Cofactors: Co(2+), Zn(2+), NAD(+)
  Location: Cytoplasm
  Function: Catalyzes the conversion of 3-deoxy-D-arabino-heptulosonate 7-phosphate (DAHP) to dehydroquinate (DHQ).
  Evidence for the pathway: by sequence model
Step 3 of 7: 3-dehydroquinate dehydratase, gene aroQ (FTN_0562), UniProt A0Q5E2, EC 4.2.1.10
  3-dehydroquinate = 3-dehydroshikimate + H2O [RHEA:21096]
  Evidence for the pathway: by sequence model
Step 5 of 7: Shikimate kinase, gene aroK (FTN_1136), UniProt A0Q707, EC 2.7.1.71
  shikimate + ATP = 3-phosphoshikimate + ADP + H(+) [RHEA:13121]
  Cofactors: Mg(2+)
  Location: Cytoplasm
  Function: Catalyzes the specific phosphorylation of the 3-hydroxyl group of shikimic acid using ATP as a cosubstrate.
  Evidence for the pathway: by sequence model
Step 7 of 7: Chorismate synthase, gene aroC (FTN_0402), UniProt A0Q4Z0, EC 4.2.3.5
  5-O-(1-carboxyvinyl)-3-phosphoshikimate = chorismate + phosphate [RHEA:21020]
  Cofactors: FMNH2
  Evidence for the pathway: by sequence model

Pathway: chorismate biosynthesis (metabolic intermediate biosynthesis) in Francisella tularensis subsp. novicida (strain ATCC 15482 / CCUG 33449 / U112).
